Pathway: N-acetylneuraminate degradation
Organism: Bacillus cereus (strain AH820)

Class: Amino-sugar metabolism

Sub-pathway: D-fructose 6-phosphate from N-acetylneuraminate
Step 5 of 5: Glucosamine-6-phosphate deaminase, gene nagB (BCAH820_4074), UniProt B7JL33, EC 3.5.99.6
  alpha-D-glucosamine 6-phosphate + H2O = beta-D-fructose 6-phosphate + NH4(+) [RHEA:12172]
  Function: Catalyzes the reversible isomerization-deamination of glucosamine 6-phosphate (GlcN6P) to form fructose 6-phosphate (Fru6P) and ammonium ion.
  Evidence for the pathway: by sequence model
